Relations of Homo sapiens PRELID3A in Comparative Toxicogenomics Database, through Pathway Commons
Pathway Commons computed the links between genes from records about chemicals. Many just mean that two genes share a chemical or a treatment in the cited papers.

PRELID3A has its expression controlled by NOG [PMID 27188386].
PRELID3A is affected by Arsenic [PMID 32525701]; N(alpha)-methyl-L-tryptophan [PMID 31054353]; S-(1,2-dichlorovinyl)-L-cysteine [PMID 33725128]; all-trans-retinoic acid [PMID 33167477]; aristolochic acid A [PMID 33212167]; atrazine [PMID 22378314]; benzo[a]pyrene [PMID 27901495]; bis(2-ethylhexyl) phthalate [PMID 31163220]; copper(II) sulfate [PMID 19549813]; cyclosporin A [PMID 25562108]; cylindrospermopsin [PMID 24921660]; dorsomorphin [PMID 27188386]; hydrogen peroxide [PMID 20044591]; leflunomide [PMID 28988120]; paracetamol [PMID 29067470]; perfluorooctanoic acid [PMID 36326898]; phenobarbital [PMID 19159669]; sunitinib [PMID 31533062]; urethane [PMID 28818685]; valproic acid [PMID 25979313, 26272509, 27188386, 28001369].